Possible Homo sapiens genes, matched automatically to the figure's text: COQ2, COQ7, COQ3
Possible Mus musculus genes, matched automatically to the figure's text: oh, Coq2, Coq7, Coq3

Caption: (a) Schematic overview of the UQ biosynthesis pathway. 4-hydroxybenzoic acid (4-HB) is the aromatic ring precursor of UQ. MCLK1/COQ7 carries out the penultimate biosynthetic step, the hydroxylation of demethoxyubiquinone (DMQ). (b) Chemical structure of 2,4-dehydroxybenzoic acid (2,4-DHB). “n” denotes the number of subunits of the isoprenoid side chain.
Paper: Mitochondrial function and lifespan of mice with controlled ubiquinone biosynthesis. Ying Wang, et al. Nat Commun. ;6:6393-6393. PMC4715896, F1
Pathway figure: Mitochondrial function and lifespan of mice with controlled ubiquinone biosynthesis
